Category: HORMONE ACTIVITY
Organism: Homo sapiens
Source: DGIdb, category

Members (101):
- ADIPOQ, ADM, ADM2, AGT, AMH, ANGPTL8, APELA, APLN, BGLAP, BMP10, C1QTNF12, C1QTNF9, CALCA, CCK, CCL25, CGA, CGB1, CGB2, CGB7, CGB8, CHGB, COPA, CRH, CSH1, CSH2, CSHL1, EDN1, EDN2, EDN3, ENHO, EPO, ERFE, FBN1, FBN2, FNDC5, GALP, GAST, GCG, GDF15, GH1, GH2, GIP, GNRH1, GNRH2, GPHA2, GPHB5, GUCA2A, HAMP, IAPP, IGF1
- IGF2, INHA, INHBA, INHBB, INHBC, INHBE, INS, INS-IGF2, INSL3, INSL4, INSL5, INSL6, KL, KNG1, LEP, LHB, METRN, METRNL, MLN, NMB, NPPA, NPPB, NPPC, OSTN, POMC, PPY, PRL, PRLH, PTH, PTHLH, PYY, REG3A, RETN, RETNLB, RLN1, RLN2, RLN3, SCT, SST, STC1, STC2, TG, THPO, TSHB, TTR, UCN2, UCN3, UTS2, UTS2B, VGF
- VIP